Kinetic measurements of one enzymatic reaction
Drosophila lebanonensis: alcohol dehydrogenase (EC 1.1.1.1).
  - forward direction; recombinant; pH 9.5, 23.5 °C; concentration(4-Heptanol) 5e-05 to 0.1 M, concentration(NAD+) 0.0005 M, Km(4-Heptanol) 0.0066 M, kcat/Km(4-Heptanol) 650 M^-1 s^-1, kcat 4.3 s^-1

Reaction: NAD+ + 4-Heptanol <-> NADH + H+ + 4-Heptanone (SABIO-RK)